# Iotroxate meglumine
KEGG drug D03902
Also called: Biliscopin DIC (TN)

## Properties
- Formula: C22H18I6N2O9. C7H17NO5
- Exact mass: 1410.6387
- Mol weight: 1411.03

## Efficacy
- Diagnostic aid (contrast medium)

## Classification
- Anatomical Therapeutic Chemical (ATC) classification > V VARIOUS > V08 CONTRAST MEDIA > V08A X-RAY CONTRAST MEDIA, IODINATED > V08AC Watersoluble, hepatotropic X-ray contrast media > V08AC02 Iotroxic acid
- Therapeutic category of drugs in Japan > 7  Agents not mainly for therapeutic purpose > 72  Intracorporeal diagnostic agents > 721  X-ray contrast media > 7219  Others

## Comment
- Therapeutic category: 7219
- ATC code: V08AC02
- Chemical structure group: DG01181
- Product (DG01181): D03902<JP>

## Cross-references
- CAS: 72704-51-9
- PubChem: 47205895
- LigandBox: D03902
